A human disease entry

Pathogens
* Dracunculus medinensis

The disease described above: Dracunculiasis
KEGG disease H01044
Also called: Guinea worm disease
Category: Parasitic infectious disease

Dracunculiasis, or guinea worm disease, is a parasitic disease caused by the nematode Dracunculiasis medinensis. It is limited to mostly remote rural communities that do not have access to safe drinking water. It is transmitted by contaminated drinking water containing water fleas that are infected with D. medinensis larvae. In infected individuals, the worm emerges as a whitish filament in the center of a painful ulcer of the lower extremity, impairing mobility for up to several weeks.

Classification
* Human diseases in ICD-11 classification > 01 Certain infectious or parasitic diseases > Parasitic diseases > Helminthiases > Diseases due to nematodes > 1F64  Dracunculiasis
* Genome-based classification of infectious diseases > Parasitic infections (animals) > Infections caused by nematodes

Comment
* Intermediate host:Arthropods (Water flea)

Cross-references
* ICD-11: 1F64
* MeSH: D004320

References
* Greenaway C. Dracunculiasis (guinea worm disease). CMAJ 170:495-500 (2004)
* Iriemenam NC et al. Dracunculiasis--the saddle is virtually ended. Parasitol Res 102:343-7 (2008) doi:10.1007/s00436-007-0828-9
* Hopkins DR et al. Dracunculiasis eradication: delayed, not denied. Am J Trop Med Hyg 62:163-8 (2000) doi:10.4269/ajtmh.2000.62.163
* Ruiz-Tiben E and Hopkins DR. Dracunculiasis (Guinea worm disease) eradication. Adv Parasitol 61:275-309 (2006) doi:10.1016/S0065-308X(05)61007-X
